Reaction: 3-methylbut-2-enoyl-CoA (MNXM1363971) + CO2 (MNXM13) + Reduced electron-transferring flavoprotein (MNXM162270) = 3-methylbutanoyl-CoA (MNXM1363975) + Electron-transferring flavoprotein (MNXM2228)
Not balanced or not checked.
Compounds:
- 3-methylbut-2-enoyl-CoA (MNXM1363971; chebi:57344), C26H38N7O17P3S, charge -4, SMILES CC(C)=CC(=O)SCCNC(=O)CCNC(=O)[C@H](O)C(C)(C)COP(=O)([O-])OP(=O)([O-])OC[C@H]1O[C@@H](N2C=NC3=C2N=CN=C3N)[C@H](O)[C@@H]1OP(=O)([O-])[O-]
- CO2 (MNXM13; chebi:16526), CO2, charge 0, SMILES O=C=O
- Reduced electron-transferring flavoprotein (MNXM162270; keggC:C04570)
- 3-methylbutanoyl-CoA (MNXM1363975; chebi:57345), C26H40N7O17P3S, charge -4, SMILES CC(C)CC(=O)SCCNC(=O)CCNC(=O)[C@H](O)C(C)(C)COP(=O)([O-])OP(=O)([O-])OC[C@H]1O[C@@H](N2C=NC3=C2N=CN=C3N)[C@H](O)[C@@H]1OP(=O)([O-])[O-]
- Electron-transferring flavoprotein (MNXM2228; keggC:C04253)

The same reaction in each source database:
- SABIO-RK: 3-Methylbutanoyl-CoA + Electron-transferring flavoprotein = CO2 + 3-Methylcrotonyl-CoA + Reduced electron-transferring flavoprotein

Names: isovaleryl-CoA dehydrogenase; glutaryl-CoA dehydrogenase (ETF)
EC numbers: 1.3.8.4 (isovaleryl-CoA dehydrogenase); 1.3.8.6 (glutaryl-CoA dehydrogenase (ETF))
Source identifiers: SABIO-RK 10472
MetaNetX MNXR129747
